Possible Drosophila melanogaster genes, matched automatically to the figure's text: pi, rho, Egfr, On, Off

Caption: Proposed role of extracellular signal-regulated kinase (ERK) in the regulation of sleep in Drosophila. (a) Rho-mediated activation of ERK signaling increases sleep duration. During the night, Rho activation in the pars intercerebralis (PI) leads to the production and secretion of an EGFR ligand. The resulting phosphorylation of EGFR activates ERK in the tritocerebrum (TriC). Although the final targets of this signaling pathway are not known, the phosphorylated ERK seems to stay in the processes of the TriC neurons and may well regulate electrical activity and synaptic transmission in these neurons. (b) During wakefulness, Rho signaling in the PI is proposed to be downregulated, resulting in basal levels of ERK signaling. Inhibition of Rho expression in PI neurons results in decreased sleep levels, with short, fragmented sleep bouts. This observation suggests that these mutant flies have an increased need for sleep but are unable to stay asleep (making them a fly model of insomnia).
Paper: Soporific signaling. Christopher S Colwell. Nat Neurosci. 2007 Sep;10(9):1079-1080. PMC2604818, F1
Pathway figure: Proposed role of extracellular signal-regulated kinase (ERK) in the regulation of sleep in Drosophila
